Sulindac
Rattus norvegicus, Comparative Toxicogenomics Database, MeSH D013467

Sulindac results in decreased expression of mRNA:
- Abi1, Actr10, Akap9, Akt1s1, Aldh3a2, Amz2, Ankrd28, Aqp1, Arid1b, Ate1, Aurkaip1, B4galt1, C17h7orf25, C18h18orf32, C1galt1c1, C4b, Cast, Ccnq, Cct4, Cdc37l1, Cep15, Cfl2, Chchd3, Chd8, Chmp2a, Cngb1, Cnot6, Cry2, Csf1, Cyp1a2, Dctn5, Ddx1, Dynll1, Errfi1, Etfdh, Exoc3, Exosc5, Exosc7, Fam219b, Fbxo6, Fkbp1a, Fli1, Ftl1, Gnl3l, Gnmt, Grk6, Gtf2b, Hadhb, Helz2, Ifi27, Ifitm3, Ifnar1, Ipmk, Irf7, Isca1, Jkamp, Josd1, Kcnh3, Keap1, Lamtor4, Larp1b, Lipe, Lmf2, Lonp1, Lrpprc, Macroh2a1, Maoa, Mark3, Mbd2, Mbd3, Mesd, Mfap3, Mff, Mllt6, Mmp14, Mogs, Mrpl1, Mrpl11, Mrpl17, Mrpl20, Mrpl23, Mrpl37, Mrpl58, Mrps14, Mrps24, Mrps31, Mrps7, Mug1, Mzf1, Naa35, Nampt, Ndrg1, Nek7, Nfu1, Nsmf, Osbpl9, Pak6, Parp14, Pbrm1, Per1, Pgap2, Pisd, Plekhb2, Pole4, Polr2c, Pomp, Pon3, Ppp6r1, Ppt1, Prodh1, Psma5, Psmc5, Ptprn, Qtrt1, Rac2, Ramac, Rasa1, Rbm42, Rbm47, Rmdn3, Rnpepl1, Rpia, Rragc, Sae1, Sap30l, Sec62, Sec63, Septin10, Set, Skic8, Slc27a4, Slc30a5, Slc4a1ap, Slfn3, Smc1a, Smu1, Spred3, Ss18, Ssu72, Stac3, Stx7, Supt7l, Syp, Syt15, Tfdp1, Thrsp, Tmem209, Tor1a, Ube2e3, Ubl5 (PMID 24136188)
- Ufd1, Uqcc2, Vash1, Vcp, Vps26b, Vps35, Wwp1, Xrcc5, Yme1l1, Zfp106, Zfp148, Zfp423 (PMID 24136188)
- Ace2 (PMID 32808185)
- Ptgs2 (PMID 11375891)

Sulindac results in increased expression of mRNA:
- Abcd3, Abhd16a, Acy1, Add1, Adss2, Akap1, Akt2, Alg14, Amt, Ankrd24, Ap1ar, Ap3d1, Arl1, Asnsd1, Atg3, Atp6v1a, Atp6v1e1, Blmh, Bnip3l, Borcs7, Btbd1, Bzw1, Calm3, Ccz1, Chchd5, Chrac1, Clpp, Cmtm6, Commd3, Commd5, Cops7a, Cox15, Cpsf3, Creb3l3, Crebzf, Csnk2a1, Degs1, Dhx36, Dip2c, Dlg1, Dnajc10, Dnajc15, Eif5b, Eloc, Exoc7, Fam241b, Fbxl4, Flnb, Fxn, Galk1, Gatad1, Gatad2a, Ghitm, Gnas, Grb2, H2az1, Higd1a, Hmgb3, Hspa9, Iftap, Il11ra1, Kctd5, Khsrp, Litaf, Lsm10, Lsm12, Lsm6, Med10, Mettl23, Mrpl13, Mrpl22, Mrpl32, Mrpl53, Mrpl54, Mrps33, Mrps9, Mtpn, Ndufa5, Ndufv3, Nfe2l1, Nphp1, Nudt16l1, Numb, Nup37, Nupr2, Ostm1, Pacsin3, Pcbp1, Pex2, Pfdn6, Pi4k2b, Pi4ka, Pigc, Pigy, Pithd1, Plec, Ppp2cb, Prdm15, Prdx1, Prkci, Prorp, Psmb5, Psmc2, Psmc6, Ptp4a2, Pus10, Rab28, Rab2b, Rassf6, Rbbp7, Rbm45, Rbx1, RGD1311745, Rgp1, Rnf220, Scamp1, Sco1, Sdhaf3, Sft2d2, Shmt2, Slc18b1, Snrnp27, Stard3, Stoml2, Strbp, Suclg1, Tceanc2, Thap7, Timm10, Timmdc1, Tjp2, Tm2d1, Tmem141, Tmem60, Tmx1, Trub2, Tusc2, Txnl1, Tyw1, Ube3a, Ubqln2, Ufl1, Uqcc4, Vapb, Vps26c, Vps29, Vps53, Wdr83os, Xpr1, Ythdf3 (PMID 24136188)
- Ywhab, Ywhae, Zc3h13, Zfp281, Znhit1, Znhit3 (PMID 24136188)
- Cyp1a1, Cyp1a2, Cyp1b1 (PMID 16531450)
- Ptgs1, Ptgs2 (PMID 12586211)
- Tmprss2 (PMID 32808185)

Sulindac results in increased expression of:
- Il1b, Il6, Tnf (PMID 24136188)

Sulindac results in increased expression of protein:
- Apc (PMID 12458338)
- Gstt1 (PMID 9729437)

Sulindac results in increased activity of protein:
- Cyp1a1, Cyp1b1 (PMID 16531450)

Sulindac affects the expression of protein:
- Grin1, Grin2b (PMID 15123337)

Sulindac results in decreased activity of protein:
- Ptgs2 (PMID 11910360)
- Tdo2 (PMID 16952380)

Sulindac results in decreased expression of protein:
- Il1b (PMID 15123337)

Sulindac results in decreased expression of mRNA alternative form:
- Ptgs1 (PMID 11375891)

Interactions in context:
- [Sulindac co-treated with lipopolysaccharide, E coli O55-B5] affects the expression of ACAD9 mRNA (PMID 20371263)
- [Sulindac co-treated with lipopolysaccharide, E coli O55-B5] affects the expression of ACSL1 mRNA (PMID 20371263)
- [Sulindac co-treated with lipopolysaccharide, E coli O55-B5] affects the expression of ADHFE1 mRNA (PMID 20371263)
- [Sulindac co-treated with lipopolysaccharide, E coli O55-B5] affects the expression of ADIPOR2 mRNA (PMID 20371263)
- Sulindac binds to and results in increased activity of AHR protein (PMID 16531450)
- [Sulindac co-treated with lipopolysaccharide, E coli O55-B5] affects the expression of AKT1 mRNA (PMID 20371263)
- [Sulindac co-treated with REN2] results in increased expression of ALB protein (PMID 12586211)
- [Sulindac co-treated with lipopolysaccharide, E coli O55-B5] affects the expression of ALDH1A1 mRNA (PMID 20371263)
- [Sulindac co-treated with lipopolysaccharide, E coli O55-B5] affects the expression of ALDH1L1 mRNA (PMID 20371263)
- [Sulindac co-treated with lipopolysaccharide, E coli O55-B5] affects the expression of ALDH6A1 mRNA (PMID 20371263)
- Sulindac inhibits the reaction [Azoxymethane results in decreased expression of APC mRNA] (PMID 11076880, 12458338)
- [Sulindac co-treated with lipopolysaccharide, E coli O55-B5] affects the expression of AUH mRNA (PMID 20371263)
- [Olive Oil co-treated with Sulindac] results in decreased expression of BCL2 protein (PMID 15309441)
- epigallocatechin gallate promotes the reaction [Sulindac inhibits the reaction [1,2-Dimethylhydrazine results in decreased expression of CASP3 protein]] (PMID 29999212)
- kaempferol promotes the reaction [Sulindac inhibits the reaction [1,2-Dimethylhydrazine results in decreased expression of CASP3 protein]] (PMID 29999212)
- Sulindac inhibits the reaction [1,2-Dimethylhydrazine results in decreased expression of CASP3 protein] (PMID 29999212)
- [Sulindac co-treated with lipopolysaccharide, E coli O55-B5] affects the expression of CDK4 mRNA (PMID 20371263)
- [Azoxymethane co-treated with Sulindac] results in increased expression of CDKN1A protein (PMID 18644992)
- Sulindac inhibits the reaction [Azoxymethane results in decreased expression of CDKN1B protein] (PMID 12189186)
- Sulindac inhibits the reaction [Azoxymethane results in decreased expression of CDKN2A mRNA] (PMID 12189186)
- [Azoxymethane co-treated with Sulindac] results in increased expression of CSK protein (PMID 18644992)
- [[Azoxymethane co-treated with Sulindac] results in increased expression of CSK protein] which results in increased phosphorylation of and results in decreased activity of SRC protein (PMID 18644992)
- epigallocatechin gallate promotes the reaction [Sulindac inhibits the reaction [1,2-Dimethylhydrazine results in increased expression of CTNNB1 protein]] (PMID 29999212)
- kaempferol promotes the reaction [Sulindac inhibits the reaction [1,2-Dimethylhydrazine results in increased expression of CTNNB1 protein]] (PMID 29999212)
- Sulindac inhibits the reaction [1,2-Dimethylhydrazine results in increased expression of CTNNB1 protein] (PMID 29999212)
- [Sulindac co-treated with lipopolysaccharide, E coli O55-B5] affects the expression of CYP2D4 mRNA (PMID 20371263)
- [Sulindac co-treated with lipopolysaccharide, E coli O55-B5] affects the expression of CYP2J4 mRNA (PMID 20371263)
- [Sulindac co-treated with lipopolysaccharide, E coli O55-B5] affects the expression of CYP4B1 mRNA (PMID 20371263)
- [Sulindac co-treated with lipopolysaccharide, E coli O55-B5] affects the expression of CYP8B1 mRNA (PMID 20371263)
- [Sulindac co-treated with lipopolysaccharide, E coli O55-B5] affects the expression of ECI2 mRNA (PMID 20371263)
- [Sulindac co-treated with lipopolysaccharide, E coli O55-B5] affects the expression of GCDH mRNA (PMID 20371263)
- [Sulindac co-treated with lipopolysaccharide, E coli O55-B5] affects the expression of GHR mRNA (PMID 20371263)
- [Sulindac co-treated with lipopolysaccharide, E coli O55-B5] affects the expression of GPX3 mRNA (PMID 20371263)
- [Sulindac co-treated with lipopolysaccharide, E coli O55-B5] affects the expression of GSTM2 mRNA (PMID 20371263)
- [Sulindac co-treated with lipopolysaccharide, E coli O55-B5] affects the expression of HNF4A mRNA (PMID 20371263)
- [Sulindac co-treated with lipopolysaccharide, E coli O55-B5] affects the expression of HSD17B4 mRNA (PMID 20371263)
- [Sulindac co-treated with lipopolysaccharide, E coli O55-B5] affects the expression of IL1A mRNA (PMID 20371263)
- [Sulindac co-treated with lipopolysaccharide, E coli O55-B5] affects the expression of IL6 mRNA (PMID 20371263)
- [Sulindac co-treated with lipopolysaccharide, E coli O55-B5] affects the expression of IRAK2 mRNA (PMID 20371263)
- [Sulindac co-treated with lipopolysaccharide, E coli O55-B5] affects the expression of LBP mRNA (PMID 20371263)
- [Sulindac co-treated with lipopolysaccharide, E coli O55-B5] affects the expression of MAOB mRNA (PMID 20371263)
- [Sulindac co-treated with lipopolysaccharide, E coli O55-B5] affects the expression of MAP3K8 mRNA (PMID 20371263)
- [Sulindac co-treated with lipopolysaccharide, E coli O55-B5] affects the expression of MAPK1 mRNA (PMID 20371263)
- [Sulindac co-treated with lipopolysaccharide, E coli O55-B5] affects the expression of ME1 mRNA (PMID 20371263)
- [Sulindac co-treated with lipopolysaccharide, E coli O55-B5] affects the expression of MGST2 mRNA (PMID 20371263)
- [Sulindac co-treated with lipopolysaccharide, E coli O55-B5] affects the expression of MGST3 mRNA (PMID 20371263)
- Sulindac inhibits the reaction [Azoxymethane results in increased expression of MYC mRNA] (PMID 12189186)
- Sulindac inhibits the reaction [Azoxymethane results in increased expression of MYC protein] (PMID 12189186)
- [Sulindac co-treated with lipopolysaccharide, E coli O55-B5] affects the expression of NFIB mRNA (PMID 20371263)
- [Sulindac co-treated with lipopolysaccharide, E coli O55-B5] affects the expression of NFKBIA mRNA (PMID 20371263)
- epigallocatechin gallate promotes the reaction [Sulindac inhibits the reaction [1,2-Dimethylhydrazine results in increased expression of PCNA protein]] (PMID 29999212)
- kaempferol promotes the reaction [Sulindac inhibits the reaction [1,2-Dimethylhydrazine results in increased expression of PCNA protein]] (PMID 29999212)
- Sulindac inhibits the reaction [1,2-Dimethylhydrazine results in increased expression of PCNA protein] (PMID 29999212)
- [Sulindac co-treated with lipopolysaccharide, E coli O55-B5] affects the expression of PDGFA mRNA (PMID 20371263)
- [Sulindac co-treated with lipopolysaccharide, E coli O55-B5] affects the expression of PLCG1 mRNA (PMID 20371263)
- [Sulindac co-treated with lipopolysaccharide, E coli O55-B5] affects the expression of PRKAA2 mRNA (PMID 20371263)
- [Sulindac co-treated with lipopolysaccharide, E coli O55-B5] affects the expression of PRKACA mRNA (PMID 20371263)
- [Sulindac co-treated with lipopolysaccharide, E coli O55-B5] affects the expression of PRKACB mRNA (PMID 20371263)
- epigallocatechin gallate promotes the reaction [Sulindac inhibits the reaction [1,2-Dimethylhydrazine results in increased expression of PTGS2 protein]] (PMID 29999212)
- [Olive Oil co-treated with Sulindac] results in decreased expression of PTGS2 protein (PMID 15309441)
- Sulindac inhibits the reaction [1,2-Dimethylhydrazine results in increased expression of PTGS2 protein] (PMID 29999212)
- [Sulindac co-treated with lipopolysaccharide, E coli O55-B5] affects the expression of RXRA mRNA (PMID 20371263)
- [Sulindac co-treated with lipopolysaccharide, E coli O55-B5] affects the expression of SLCO1A2 mRNA (PMID 20371263)
- [Sulindac co-treated with lipopolysaccharide, E coli O55-B5] affects the expression of SULT1B1 mRNA (PMID 20371263)
- [Sulindac co-treated with lipopolysaccharide, E coli O55-B5] affects the expression of SULT1E1 mRNA (PMID 20371263)
- [Sulindac co-treated with lipopolysaccharide, E coli O55-B5] affects the expression of SULT2A6 mRNA (PMID 20371263)
- [Sulindac results in decreased activity of TDO2 protein] which results in decreased abundance of Dopamine (PMID 16952380)
- [Sulindac results in decreased activity of TDO2 protein] which results in increased abundance of Serotonin (PMID 16952380)
- [Sulindac co-treated with lipopolysaccharide, E coli O55-B5] affects the expression of TLR2 mRNA (PMID 20371263)
- [Sulindac co-treated with lipopolysaccharide, E coli O55-B5] affects the expression of VCAM1 mRNA (PMID 20371263)
- [Sulindac co-treated with lipopolysaccharide, E coli O55-B5] affects the expression of XPO1 mRNA (PMID 20371263)

Effects on cell and tissue processes:
- Sulindac results in increased apoptotic process, in Colon (PMID 26335331)
- Sulindac inhibits the reaction [Quinolinic Acid results in increased cell death], in Hippocampus, Neurons, Cells, Cultured (PMID 17266991)
- [epigallocatechin gallate co-treated with Sulindac] inhibits the reaction [Azoxymethane results in increased cell population proliferation], in Colon (PMID 11809530)
- Sulindac analog results in decreased cell population proliferation, in Fibroblasts, Cell Line (PMID 11844707)
- Sulindac inhibits the reaction [Azoxymethane results in increased cell population proliferation], in Colon (PMID 11809530)
- Sulindac results in decreased cell population proliferation, in Fibroblasts, Cell Line (PMID 11844707)
- Sulindac results in increased detection of oxidative stress, in Liver (PMID 24486436)
- epigallocatechin gallate promotes the reaction [Sulindac inhibits the reaction [1,2-Dimethylhydrazine results in increased lipid oxidation]], in Serum (PMID 29999212)
- epigallocatechin gallate promotes the reaction [Sulindac inhibits the reaction [1,2-Dimethylhydrazine results in increased lipid oxidation]], in Colon (PMID 29999212)
- epigallocatechin gallate promotes the reaction [Sulindac inhibits the reaction [[1,2-Dimethylhydrazine results in increased lipid oxidation] which results in increased abundance of Thiobarbituric Acid Reactive Substances]], in Serum (PMID 29999212)
- epigallocatechin gallate promotes the reaction [Sulindac inhibits the reaction [[1,2-Dimethylhydrazine results in increased lipid oxidation] which results in increased abundance of Thiobarbituric Acid Reactive Substances]], in Colon (PMID 29999212)
- kaempferol promotes the reaction [Sulindac inhibits the reaction [1,2-Dimethylhydrazine results in increased lipid oxidation]], in Serum (PMID 29999212)
- kaempferol promotes the reaction [Sulindac inhibits the reaction [[1,2-Dimethylhydrazine results in increased lipid oxidation] which results in increased abundance of Thiobarbituric Acid Reactive Substances]], in Serum (PMID 29999212)
- Sulindac inhibits the reaction [1,2-Dimethylhydrazine results in increased lipid oxidation], in Serum (PMID 29999212)
- Sulindac inhibits the reaction [1,2-Dimethylhydrazine results in increased lipid oxidation], in Colon (PMID 29999212)
- Sulindac inhibits the reaction [[1,2-Dimethylhydrazine results in increased lipid oxidation] which results in increased abundance of Thiobarbituric Acid Reactive Substances], in Serum (PMID 29999212)
- Sulindac inhibits the reaction [[1,2-Dimethylhydrazine results in increased lipid oxidation] which results in increased abundance of Thiobarbituric Acid Reactive Substances], in Colon (PMID 29999212)
- epigallocatechin gallate promotes the reaction [Sulindac inhibits the reaction [1,2-Dimethylhydrazine results in increased positive regulation of cellular extravasation]], in Colon, Leukocytes (PMID 29999212)
- kaempferol promotes the reaction [Sulindac inhibits the reaction [1,2-Dimethylhydrazine results in increased positive regulation of cellular extravasation]], in Colon, Leukocytes (PMID 29999212)
- Sulindac inhibits the reaction [1,2-Dimethylhydrazine results in increased positive regulation of cellular extravasation], in Colon, Leukocytes (PMID 29999212)
- epigallocatechin gallate promotes the reaction [Sulindac inhibits the reaction [1,2-Dimethylhydrazine results in increased positive regulation of nitric oxide biosynthetic process]], in Colon (PMID 29999212)
- Sulindac inhibits the reaction [1,2-Dimethylhydrazine results in increased positive regulation of nitric oxide biosynthetic process], in Colon (PMID 29999212)
- [epigallocatechin gallate results in increased positive regulation of response to drug] which results in increased susceptibility to Sulindac, in Colon (PMID 29999212)
- [kaempferol results in increased positive regulation of response to drug] which results in increased susceptibility to Sulindac, in Colon (PMID 29999212)
- Sulindac inhibits the reaction [Quinolinic Acid results in increased response to oxidative stress], in Hippocampus, Neurons, Cells, Cultured (PMID 17266991)
- Sulindac results in decreased response to toxic substance, in Colon (PMID 29999212)
- [Sulindac results in decreased response to toxic substance] which results in decreased susceptibility to 1,2-Dimethylhydrazine, in Colon (PMID 29999212)
